One subsystem of Staphylococcus aureus N315 (BioModels MODEL2007150001), a genome-scale metabolic model of Staphylococcus aureus: 21 reactions and 21 genes.
The model assigns no subsystems; reactions are grouped by the KEGG pathway of their KEGG reaction, so a group may be only a fragment of its pathway.

1. (S)-3-Hydroxybutanoyl-CoA:NAD+ oxidoreductase, EC 1.1.1.35
   (S)-3-Hydroxybutanoyl-CoA + NAD+ <=> Acetoacetyl-CoA + NADH  (cytosol)
   Genes: SA0224
   KEGG R01975

2. Acetyl-CoA:acetyl-CoA C-acetyltransferase, EC 2.3.1.9, 2.3.1.16
   2 Acetyl-CoA <=> CoA + Acetoacetyl-CoA  (cytosol)
   Genes: SA0342 or SA0534 or SA0223
   KEGG R00238

3. (S)-malate:NAD+ oxidoreductase, EC 1.1.1.37, 1.1.1.299
   (S)-Malate + NAD+ <=> Oxaloacetate + NADH + H+  (cytosol)
   KEGG R00342

4. Pyruvate:carbon-dioxide ligase (ADP-forming), EC 6.4.1.1
   ATP + Pyruvate + HCO3- <=> ADP + Orthophosphate + Oxaloacetate  (cytosol)
   Genes: SA0963
   KEGG R00344

5. Isocitrate:NADP+ oxidoreductase (decarboxylating), EC 1.1.1.42
   Isocitrate + NADP+ <=> 2-Oxoglutarate + CO2 + NADPH + H+  (cytosol)
   Genes: SA1517
   KEGG R00267

6. Succinate:(acceptor) oxidoreductase
   Succinate + FAD <=> FADH2 + Fumarate  (cytosol)
   KEGG R00408

7. (S)-Malate hydro-lyase, EC 4.2.1.2
   (S)-Malate <=> Fumarate + H2O  (cytosol)
   Genes: SA1669
   KEGG R01082

8. 5-methyltetrahydrofolate:NAD+ oxidoreductase, EC 1.5.1.20
   5-Methyltetrahydrofolate + NAD+ <=> 5,10-Methylenetetrahydrofolate + NADH + H+  (cytosol)
   Genes: SA0345
   KEGG R07168

9. 5,10-methylenetetrahydrofolate:NADP+ oxidoreductase, EC 1.5.1.5
   5,10-Methylenetetrahydrofolate + NADP+ <=> 5,10-Methenyltetrahydrofolate + NADPH + H+  (cytosol)
   Genes: SA0915
   KEGG R01220

10. 5,10-Methenyltetrahydrofolate 5-hydrolase(decyclizing), EC 3.5.4.9
   5,10-Methenyltetrahydrofolate + H2O <=> 10-Formyltetrahydrofolate + H+  (cytosol)
   Genes: SA0915
   KEGG R01655

11. Formate:tetrahydrofolate ligase (ADP-forming), EC 6.3.4.3
   Tetrahydrofolate + Formate + ATP <=> ADP + Orthophosphate + 10-Formyltetrahydrofolate  (cytosol)
   Genes: SA1553
   KEGG R00943

12. ATP:acetate phosphotransferase, EC 2.7.2.1, 2.7.2.15
   ATP + Acetate <=> ADP + Acetyl phosphate  (cytosol)
   Genes: SA1533
   KEGG R00315

13. Acetyl-CoA:orthophosphate acetyltransferase, EC 2.3.1.8
   Acetyl-CoA + Orthophosphate <=> CoA + Acetyl phosphate  (cytosol)
   Genes: SA0545
   KEGG R00230

14. (S)-3-Hydroxybutanoyl-CoA hydro-lyase, EC 4.2.1.17
   (S)-3-Hydroxybutanoyl-CoA <=> Crotonoyl-CoA + H2O  (cytosol)
   KEGG R03026

15. 3-Hydroxypropionyl-CoA hydro-lyase, EC 4.2.1.17, 4.2.1.116, 4.2.1.-
   3-Hydroxypropionyl-CoA <=> Propenoyl-CoA + H2O  (cytosol)
   KEGG R03045

16. rxn00668, EC 1.3.1.84, 1.3.1.-
   Propanoyl-CoA + NADP+ <=> Propenoyl-CoA + NADPH  (cytosol)
   KEGG R00919

17. citrate hydro-lyase, EC 4.2.1.3
   Citrate <=> cis-Aconitate + H2O  (cytosol)
   Genes: SA1184
   KEGG R01325

18. isocitrate hydro-lyase, EC 4.2.1.3
   Isocitrate <=> cis-Aconitate + H2O  (cytosol)
   Genes: SA1184
   KEGG R01900

19. Acetate:CoA ligase (AMP-forming), EC 6.2.1.1
   ATP + Acetate + CoA <=> AMP + Diphosphate + Acetyl-CoA  (cytosol)
   Genes: SA1554 or SA2402
   KEGG R00235

20. Acetyl-CoA:carbon-dioxide ligase (ADP-forming), EC 6.4.1.2
   ATP + Acetyl-CoA + HCO3- <=> ADP + Orthophosphate + Malonyl-CoA  (cytosol)
   Genes: SA1357 or SA1434 or SA1522 or SA1523
   KEGG R00742

21. Succinate:CoA ligase (ADP-forming), EC 6.2.1.5
   ATP + Succinate + CoA <=> ADP + Orthophosphate + Succinyl-CoA  (cytosol)
   Genes: SA1088 or SA1089
   KEGG R00405

Genes: SA0224, SA1517, SA0345, SA0915, SA0342, SA0534, SA0223, SA0545, SA1533, SA1669, SA1184, SA1554, SA2402, SA1088, SA1089, SA1553, SA0963, SA1357, SA1434, SA1522, SA1523

Subsystem: Carbon fixation pathways in prokaryotes